msd-2 (WB:WBGene00009682)
Organism: Caenorhabditis elegans
Type: Gene Ontology causal activity model

Other statements:
- msd-2 (located in cell body (part of sperm)) [direct assay: PMID 15975936]
- msd-2 (located in pseudopodium (part of sperm)) [direct assay: PMID 15975936]